MNXR163088: Transport of TrpProLeu, Extracellular

Reaction: PMF [side 1] + Tryptophanyl-Prolyl-Leucine [side 1] = PMF [side 2] + Tryptophanyl-Prolyl-Leucine [side 2]
Mass and charge balanced. Transport between compartments.
Compounds:
- PMF (MNXM01; mnx:PMF), H, charge 1, SMILES [H+]
- Tryptophanyl-Prolyl-Leucine (MNXM744946; biggM:trpproleu), C22H30N4O4, charge 0, SMILES CC(C)C[C@@H](NC(=O)[C@H]1CCCN1C(=O)[C@H](N)CC1=CNC2=C1C=CC=C2)C(=O)O

The same reaction in each source database:
- BiGG TRPPROLEUt (Transport of TrpProLeu, Extracellular): H+ [cytosol] + Tryptophanyl-Prolyl-Leucine [cytosol] = H+ [extracellular] + Tryptophanyl-Prolyl-Leucine [extracellular]
